Reaction: 2-Methoxyorsellinate-[acp] + Iodide <=> 5-Iodo-2-methoxyorsellinate-[acp]
KEGG reaction R11414

Equation:
2-Methoxyorsellinate-[acp] + Iodide <=> 5-Iodo-2-methoxyorsellinate-[acp]

Compounds:
- Iodide (C00708, I)
- 2-Methoxyorsellinate-[acp] (C21344, C9H9O3SR)
- 5-Iodo-2-methoxyorsellinate-[acp] (C21345, C9H8IO3SR)

Substrate-product pairs:
- 2-Methoxyorsellinate-[acp] / 5-Iodo-2-methoxyorsellinate-[acp] (RC01363)

Pathways:
- Biosynthesis of enediyne antibiotics (map01059)
- Metabolic pathways (map01100)
- Biosynthesis of secondary metabolites (map01110)

Modules:
- Calicheamicin biosynthesis, calicheamicinone => calicheamicin (M00833)
- Calicheamicin orsellinate moiety biosynthesis, malonyl-CoA => orsellinate-ACP => 5-iodo-2,3-dimethoxyorsellinate-ACP (M00834)

Orthologs:
- flavin-dependent halogenase (calO3, K21256)

Comment:
- incomplete reaction
